Reaction: (2E,7Z,10Z,13Z,16Z,19Z)-docosahexaenoyl-CoA = docosapentaenoyl-CoA
Not balanced or not checked.
Compounds:
- (2E,7Z,10Z,13Z,16Z,19Z)-docosahexaenoyl-CoA (MNXM730934; chebi:76461), C43H62N7O17P3S, charge -4, SMILES CC/C=C\C/C=C\C/C=C\C/C=C\C/C=C\CCC/C=C/C(=O)SCCNC(=O)CCNC(=O)[C@H](O)C(C)(C)COP(=O)([O-])OP(=O)([O-])OC[C@H]1O[C@@H](N2C=NC3=C2N=CN=C3N)[C@H](O)[C@@H]1OP(=O)([O-])[O-]
- docosapentaenoyl-CoA (MNXM736356; seedM:cpd28756)

The same reaction in each source database:
- ModelSEED: 2 H+ + docosapentaenoyl-2-enoyl-CoA = docosapentaenoyl-CoA

Names: RXN-13445.c
EC numbers: 1.3.1.-
Source identifiers: ModelSEED rxn28228
MetaNetX MNXR178233
